Possible Homo sapiens genes, matched automatically to the figure's text: TGFBR1, SMAD7, SMAD2, SMAD3, SMAD4

Caption: TGFβ-Smad signaling pathway in HSC. The cytokine-transforming growth factor β (TGFβ) interacts with the active type II receptor (TGFβRII) permitting the phosphorylation of the type I receptor (TGFβRI). The proteins Smad2 and Smad3 are recruited for the TGFβRI where both are phosphorylated. This action allows the formation of the protein-complex Smad2, Smad3, and Smad4 that is translocated into the nucleus to regulate the transcription of target genes such as the collagen family genes. On the contrary, the protein Smad7 inhibits the Smad2 and Smad3 phosphorylation.
Paper: How to Face Chronic Liver Disease: The Sinusoidal Perspective. Anabel Fernández-Iglesias, et al. Front Med (Lausanne). 2017;4:7. PMC5300981, F3
Pathway figure: TGFBeta-Smad signaling pathway in HSC
